MNXR198347: reaction in the MetaNetX namespace

Reaction: Na(+) (MNXM27) [side 1] + 1-(9Z-octadecenoyl)-sn-glycero-3-phosphocholine (MNXM728252) [side 1] = Na(+) (MNXM27) [side 2] + 1-(9Z-octadecenoyl)-sn-glycero-3-phosphocholine (MNXM728252) [side 2]
Mass and charge balanced. Transport between compartments.

The same reaction in each source database:
- Rhea 43856: 1-(9Z-octadecenoyl)-sn-glycero-3-phosphocholine(in) + Na(+)(in) = 1-(9Z-octadecenoyl)-sn-glycero-3-phosphocholine(out) + Na(+)(out)
